Equation: a 3-O-[beta-D-galactosyl-(1->3)-N-acetyl-alpha-D-galactosaminyl]-L-seryl-[protein] + H2O = beta-D-galactosyl-(1->3)-N-acetyl-D-galactosamine + L-seryl-[protein]
Left side:
- a 3-O-[beta-D-galactosyl-(1->3)-N-acetyl-alpha-D-galactosaminyl]-L-seryl-[protein]: GENERIC:13922; reactive part a 3-O-[beta-D-galactosyl-(1->3)-N-acetyl-alpha-D-galactosaminyl]-L-serine residue (CHEBI:137949)
- H2O [water]: CHEBI:15377; formula H2O, charge 0; SMILES O
Right side:
- beta-D-galactosyl-(1->3)-N-acetyl-D-galactosamine [β-D-Galp-(1→3)-D-GalpNAc]: CHEBI:546807; formula C14H25NO11, charge 0; SMILES CC(=O)N[C@H]1C(O)O[C@H](CO)[C@H](O)[C@@H]1O[C@@H]1O[C@H](CO)[C@H](O)[C@H](O)[C@H]1O
- L-seryl-[protein]: GENERIC:9863; reactive part L-serine residue (CHEBI:29999)
Reaction SMILES (left to right): *N[C@@H](CO[C@H]1O[C@H](CO)[C@H](O)[C@H](O[C@@H]2O[C@H](CO)[C@H](O)[C@H](O)[C@H]2O)[C@H]1NC(C)=O)C(*)=O.[H]O[H]>>CC(=O)N[C@H]1C(O)O[C@H](CO)[C@H](O)[C@@H]1O[C@@H]1O[C@H](CO)[C@H](O)[C@H](O)[C@H]1O.*N[C@@H](CO)C(*)=O
Status: approved, chemically balanced.

Enzymes curated in Swiss-Prot (3 proteins, 3 organisms):
- Streptococcus pneumoniae (strain ATCC BAA-255 / R6): spr0328 (Q8DR60; experimental; PMID:21877)
- Renibacterium salmoninarum (strain ATCC 33209 / DSM 20767 / JCM 11484 / NBRC 15589 / NCIMB 2235): RSal33209_1326 (A9WNA0; by similarity)
- Streptococcus pneumoniae serotype 4 (strain ATCC BAA-334 / TIGR4): SP_0368 (Q2MGH6; by similarity)

Literature: PMID:18635885, PMID:19502354, PMID:18559962

Enzyme classification: EC 3.2.1.97, endo-alpha-N-acetylgalactosaminidase
Gene Ontology function: GO:0033926 endo-alpha-N-acetylgalactosaminidase activity
Cross-references: MetaCyc 3.2.1.97-RXN; KEGG R04527
Rhea entry RHEA:30983.
